MNXR202276: reaction in the MetaNetX namespace

Reaction: reduced [NADPH--hemoprotein reductase] + 32-hydroxyeburicol + O2 = oxidized [NADPH--hemoprotein reductase] + 32-oxoeburicol + 2 H2O
Not balanced or not checked.
Compounds:
- reduced [NADPH--hemoprotein reductase] (MNXM1090405; rheaG:11964)
- 32-hydroxyeburicol (MNXM1378752; chebi:194328), C31H52O2, charge 0, SMILES C=C(CC[C@@H](C)[C@H]1CC[C@@]2(CO)C3=C(CC[C@]12C)[C@@]1(C)CC[C@H](O)C(C)(C)[C@@H]1CC3)C(C)C
- O2 (MNXM735438; chebi:15379), O2, charge 0, SMILES O=O
- oxidized [NADPH--hemoprotein reductase] (MNXM1090406; rheaG:11965)
- 32-oxoeburicol (MNXM1378753; chebi:194329), C31H50O2, charge 0, SMILES C=C(CC[C@@H](C)[C@H]1CC[C@@]2(C=O)C3=C(CC[C@]12C)[C@@]1(C)CC[C@H](O)C(C)(C)[C@@H]1CC3)C(C)C
- H2O (WATER; mnx:WATER), H2O, charge 0, SMILES [H]O[H]

The same reaction in each source database:
- Rhea 75431: 32-hydroxyeburicol + reduced [NADPH--hemoprotein reductase] + O2 = 32-oxoeburicol + oxidized [NADPH--hemoprotein reductase] + 2 H2O + H(+)
